Pathway figure: Alpha-fetoprotein exerts complex regulatory effects on cancer cell pathways through its interaction with AFPR
Paper: Alpha-fetoprotein: A Multifaceted Player in Cancer Biology. Mete Ucdal, et al. Euroasian J Hepatogastroenterol. 2025;15(1). PMC12288575, F4
Possible Homo sapiens genes, matched automatically to the figure's text: AFP, TNF, EPCAM, MTOR, CXCR4, BAX, XIAP

Caption: Alpha-fetoprotein exerts complex regulatory effects on cancer cell pathways through its interaction with AFPR. This binding initiates diverse signaling cascades, notably triggering PI3K-mediated conversion of PIP2 to PIP3, leading to Akt pathway activation. Subsequent downstream signaling through mTOR enhances cellular survival mechanisms, while EpCAM, MMP9, MMP2, and CXCR4 mediate invasive and metastatic processes. Cellular calcium dynamics are modulated through ion channel regulation, affecting NFkB signaling, while AFP's interaction with TNF/TNFR system influences inflammatory and immune responses. Additionally, AFP modulates apoptotic pathways through regulation of Bcl-2, Bax, Bak, and XIAP proteins, ultimately affecting Caspase-3 activation and cell survival
